DCHS2
Organism: Homo sapiens
Identifier: Q6V1P9
Protein name: Protocadherin-23

Regulation collected from pathway and interaction resources:
E2F4 (Transcription factor E2F4) regulates transcription of DCHS2 [HTRIdb; PMID 17531812]

Intercellular roles and location: adhesion, cell adhesion, cell surface, intracellular, plasma membrane transmembrane, transmembrane, transmembrane predicted